Organism: Nitrosococcus oceani (strain ATCC 19707 / BCRC 17464 / JCM 30415 / NCIMB 11848 / C-107)

Member: Fructose-1,6-bisphosphatase class 1, gene fbp (Noc_0021), UniProt Q3JF33, EC 3.1.3.11
  beta-D-fructose 1,6-bisphosphate + H2O = beta-D-fructose 6-phosphate + phosphate [RHEA:11064]
  Cofactors: Mg(2+)
  Location: Cytoplasm
  Evidence for the pathway: by sequence model
Member: Glucose-6-phosphate isomerase, gene pgi (Noc_0903), UniProt Q3JCN1, EC 5.3.1.9
  alpha-D-glucose 6-phosphate = beta-D-fructose 6-phosphate [RHEA:11816]
  Location: Cytoplasm
  Evidence for the pathway: by sequence model
Member: Triosephosphate isomerase, gene tpiA (Noc_2566), UniProt Q3J827, EC 5.3.1.1
  D-glyceraldehyde 3-phosphate = dihydroxyacetone phosphate [RHEA:18585]
  Location: Cytoplasm
  Evidence for the pathway: by sequence model

Pathway: gluconeogenesis (carbohydrate biosynthesis) in Nitrosococcus oceani (strain ATCC 19707 / BCRC 17464 / JCM 30415 / NCIMB 11848 / C-107).
